Text mining of the figure suggests these Homo sapiens genes: MAPK8, MEF2B, MAPK10, MAPK9, MEF2C, MEF2D, MEF2A

Caption: Model of Notch–Mef2 synergistic activity. The Notch–Mef2 synergy acts upon JNK signalling and downstream events. Notch and Mef2 cooperate to directly turn on the JNK pathway ligand eiger at the transcriptional level, which results in activation of JNK signalling. This in turn results in increased cellular proliferation as well as the formation of metastatic groups of cells that can migrate away from the original source.
Paper: Notch and Mef2 synergize to promote proliferation and metastasis through JNK signal activation in Drosophila. S K Pallavi, et al. EMBO J. 2012 Jun 29;31(13):2895-2907. PMC3395089, F7
Pathway figure: Model of Notch–Mef2 synergistic activity
